MNXR176897: zeinoxanthin epsilon-monooxygenase

Reaction: lutein (MNXM1371524) + NADP(+) (MNXM5) + H2O (WATER) = H(+) (MNXM1) + O2 (MNXM735438) + NADPH (MNXM738702) + zeinoxanthin (MNXM739741)
Mass and charge balanced.
Compounds:
- lutein (MNXM1371524; chebi:28838), C40H56O2, charge 0, SMILES CC1=C[C@H](O)CC(C)(C)[C@H]1/C=C/C(C)=C/C=C/C(C)=C/C=C/C=C(C)/C=C/C=C(C)/C=C/C1=C(C)C[C@@H](O)CC1(C)C
- NADP(+) (MNXM5; chebi:58349), C21H25N7O17P3, charge -3, SMILES NC(=O)C1=CC=C[N+]([C@@H]2O[C@H](COP(=O)([O-])OP(=O)([O-])OC[C@H]3O[C@@H](N4C=NC5=C4N=CN=C5N)[C@H](OP(=O)([O-])[O-])[C@@H]3O)[C@@H](O)[C@H]2O)=C1
- H2O (WATER; mnx:WATER), H2O, charge 0, SMILES [H]O[H]
- H(+) (MNXM1; mnx:PROTON), H, charge 1, SMILES [H+]
- O2 (MNXM735438; chebi:15379), O2, charge 0, SMILES O=O
- NADPH (MNXM738702; chebi:57783), C21H26N7O17P3, charge -4, SMILES NC(=O)C1=CN([C@@H]2O[C@H](COP(=O)([O-])OP(=O)([O-])OC[C@H]3O[C@@H](N4C=NC5=C4N=CN=C5N)[C@H](OP(=O)([O-])[O-])[C@@H]3O)[C@@H](O)[C@H]2O)C=CC1
- zeinoxanthin (MNXM739741; chebi:65244), C40H56O, charge 0, SMILES CC1=CCCC(C)(C)[C@H]1/C=C/C(C)=C/C=C/C(C)=C/C=C/C=C(C)/C=C/C=C(C)/C=C/C1=C(C)C[C@@H](O)CC1(C)C
EC numbers: 1.14.99.45 (Transferred entry: 1.14.14.158)

The same reaction in each source database:
- ModelSEED rxn24124 (zeinoxanthin epsilon-monooxygenase; RXN-5962.c): NADPH + O2 + H+ + Zeinoxanthin = H2O + NADP + Lutein
- ModelSEED rxn32647 (RXN-5962.d; zeinoxanthin epsilon-monooxygenase): NADPH + O2 + H+ + Zeinoxanthin = H2O + NADP + Lutein
